MNXR163236: UDP sugar hydrolase pseudomonas specific

Reaction: 2 3 3 hydroxydode decanoyl beta D glucosaminyl 1 phosphate (MNXM1093298) + UMP (MNXM1104823) = UDP 2 3 3 hydroxydode decanoyl glucosamine (MNXM1094333) + H2O (WATER)
Not balanced or not checked.

The same reaction in each source database:
- BiGG USHD1 (UDP sugar hydrolase pseudomonas specific): 2 H+ + UMP C9H11N2O9P + 2 3 3 hydroxydode decanoyl  beta D glucosaminyl 1 phosphate = H2O H2O + UDP 2 3 3 hydroxydode decanoyl glucosamine
